map-glnD-dapD
Escherichia coli K-12 MG1655, RegulonDB 14.5

Location: 185123-189506, reverse strand
Promoter sequences: the transcription start is the capital letter

Genes in order:
1. map (b0168): methionine aminopeptidase
2. glnD (b0167): protein-PII uridylyltransferase/uridylyl-removing enzyme
3. dapD (b0166): tetrahydrodipicolinate succinylase

Transcription units:
- map, glnD, dapD; activated by MarA, Rob, SoxS. Weak evidence, PMID 12067348, 18000553, 11395452.
- glnD, from promoter glnDp, start -5 from glnD, sequence ataagatgaagccggcgaatgccggcttttttaatgcgataatttaatcttatgggtggcGcacaatgaatacccttccag; activated by FNR; repressed by [2Fe-2S] cluster, FNR. Strong evidence, PMID 8412694, 21272324.
- dapD, from promoter dapDp (sigma70), start -30 from dapD, sequence ttgcagcaggaagtgcatcagcggttgacagaggccctcaatccaaacgataaagggtgaTgtgtttactgatatgaaaag; activated by ArgP; ends at a mapped terminator. Strong evidence, PMID 1644752, 6094577.
